MNXR179125: Ornithine Decarboxylase

Reaction: putrescine + CO2 = 2 H(+) + ornithine
Mass and charge balanced.
Compounds:
- putrescine (MNXM118; chebi:326268), C4H14N2, charge 2, SMILES [NH3+]CCCC[NH3+]
- CO2 (MNXM13; chebi:16526), CO2, charge 0, SMILES O=C=O
- H(+) (MNXM1; mnx:PROTON), H, charge 1, SMILES [H+]
- ornithine (MNXM741174; chebi:18257), C5H12N2O2, charge 0, SMILES NCCCC(N)C(=O)O
EC numbers: 4.1.1.17 (ornithine decarboxylase)

The same reaction in each source database:
- ModelSEED rxn30044 (Ornithine Decarboxylase; ORNDC; ornithine decarboxylase): H+ + Ornithine = CO2 + Putrescine
- ModelSEED rxn35373 (ornithine decarboxylase, chloroplast; Ornithine Decarboxylase; R_ORDCh; ornithine decarboxylase): H+ + Ornithine = CO2 + Putrescine
